Relations of Homo sapiens VAMP1 in Comparative Toxicogenomics Database, through Pathway Commons
Pathway Commons computed the links between genes from records about chemicals. Many just mean that two genes share a chemical or a treatment in the cited papers.

VAMP1 has its expression controlled by NOG [PMID 27188386].
VAMP1 is affected by 2-methylcholine [PMID 21179406]; Arsenic Trioxide [PMID 25258189]; MeIQx [PMID 20816883]; N(alpha)-methyl-L-tryptophan [PMID 31054353]; S-(1,2-dichlorovinyl)-L-cysteine [PMID 35811015]; acetylsalicylic acid [PMID 15928584]; aflatoxin B1 [PMID 27153756]; all-trans-retinoic acid [PMID 33167477]; atrazine [PMID 22378314]; benzo[a]pyrene [PMID 27901495]; benzo[a]pyrene diol epoxide I [PMID 19150397, 20382639]; cisplatin [PMID 27392435]; coumarin [PMID 35688186]; dorsomorphin [PMID 27188386]; formaldehyde [PMID 20655997]; leflunomide [PMID 28988120]; methylisothiazolinone [PMID 31629900]; nickel sulfate [PMID 22714537]; paracetamol [PMID 21420995, 25458485, 25704631, 26690555, 33387578]; phenylmercury acetate [PMID 26272509, 27188386]; silicon dioxide [PMID 25895662]; sodium arsenite [PMID 22714537]; tert-butyl hydroperoxide [PMID 15336504]; trichostatin A [PMID 24935251, 26272509, 27188386, 28542535]; urethane [PMID 28818685].
VAMP1 is affected by valproic acid [PMID 23179753, 24383497, 24935251, 26272509, 27188386, 28001369].